Chlormethiazole
Homo sapiens, Comparative Toxicogenomics Database, MeSH D002719

Chlormethiazole results in decreased activity of protein:
- CYP2E1 (PMID 26599973)

Chlormethiazole results in decreased expression of protein:
- CYP2E1 (PMID 16963249)

Interactions in context:
- Chlormethiazole inhibits the reaction [triptolide results in decreased activity of CAT protein] (PMID 34758665)
- Chlormethiazole inhibits the reaction [Docosahexaenoic Acids results in increased expression of CYP2E1 protein] (PMID 16963249)
- [Chlormethiazole results in decreased activity of CYP2E1 protein] which results in decreased metabolism of Chlorzoxazone (PMID 26599973)
- Chlormethiazole inhibits the reaction [triptolide results in increased activity of GPT protein] (PMID 34758665)
- Chlormethiazole inhibits the reaction [triptolide results in increased expression of IL6 mRNA] (PMID 34758665)
- Chlormethiazole inhibits the reaction [triptolide results in increased expression of IL6 protein] (PMID 34758665)
- Chlormethiazole inhibits the reaction [triptolide results in increased phosphorylation of RELA protein] (PMID 34758665)
- Chlormethiazole inhibits the reaction [triptolide results in increased expression of TNF mRNA] (PMID 34758665)
- Chlormethiazole inhibits the reaction [triptolide results in increased expression of TNF protein] (PMID 34758665)

Effects on cell and tissue processes:
- Chlormethiazole inhibits the reaction [[CYP2E1 protein results in increased susceptibility to Docosahexaenoic Acids] which results in increased apoptotic process], in Hep G2 Cells (PMID 16963249)
- Chlormethiazole inhibits the reaction [[triptolide affects glutathione metabolic process] which results in decreased abundance of Glutathione], in Hepatocytes, Cell Line, Transformed (PMID 34758665)
- Chlormethiazole inhibits the reaction [[CYP2E1 protein results in increased susceptibility to Docosahexaenoic Acids] which results in increased JUN kinase activity], in Hep G2 Cells (PMID 16963249)
- Chlormethiazole inhibits the reaction [triptolide results in increased L-aspartate:2-oxoglutarate aminotransferase activity], in Hepatocytes, Cell Line, Transformed (PMID 34758665)
- Chlormethiazole inhibits the reaction [[CYP2E1 protein results in increased susceptibility to Docosahexaenoic Acids] which results in increased lipid catabolic process], in Hep G2 Cells (PMID 16963249)
- Chlormethiazole inhibits the reaction [[triptolide results in increased lipid oxidation] which results in increased abundance of Malondialdehyde], in Hepatocytes, Cell Line, Transformed (PMID 34758665)
- Chlormethiazole inhibits the reaction [Acetaminophen results in decreased positive regulation of ATP biosynthetic process], in Hepatocytes, Cell Line, Tumor (PMID 26739624)
- Chlormethiazole inhibits the reaction [[Acetaminophen results in decreased positive regulation of ATP biosynthetic process] which results in decreased abundance of Adenosine Triphosphate], in Hepatocytes, Cell Line, Tumor (PMID 26739624)
- Chlormethiazole inhibits the reaction [[triptolide results in increased reactive oxygen species metabolic process] which results in increased abundance of Reactive Oxygen Species], in Hepatocytes, Cell Line, Transformed (PMID 34758665)
- Chlormethiazole inhibits the reaction [triptolide results in decreased superoxide dismutase activity], in Hepatocytes, Cell Line, Transformed (PMID 34758665)
